Pathway: cholesterol metabolism
Organism: Oncorhynchus mykiss (Rainbow trout) (Salmo gairdneri)

Class: Steroid metabolism

Member: Steroidogenic acute regulatory protein, mitochondrial, gene star, UniProt Q9DEB4
  cholesterol(in) = cholesterol(out) [RHEA:39747]
  Location: Mitochondrion outer membrane. Mitochondrion matrix
  Function: Plays a key role in steroid hormone synthesis by enhancing the metabolism of cholesterol into pregnenolone. Mediates the transfer of cholesterol from the outer mitochondrial membrane to the inner mitochondrial membrane where it is cleaved to pregnenolone (By similarity).
  Evidence for the pathway: by similarity
